Left side:
- 3,6,7,9-tetrahydroxy-3-methyl-2,3-dihydro-1H-naphtho[2,1-b]pyran-1-one [3,6,7,9-tetrahydroxy-3-methyl-2,3-dihydro-1H-naphtho[2,1-b]pyran-1-one(1−)]: CHEBI:142802; formula C14H11O6, charge -1; SMILES CC1(O)CC(=O)c2c(cc([O-])c3c(O)cc(O)cc23)O1
- NADPH [NADPH(4−)]: CHEBI:57783; formula C21H26N7O17P3, charge -4; SMILES NC(=O)C1=CN([C@@H]2O[C@H](COP(=O)([O-])OP(=O)([O-])OC[C@H]3O[C@@H](n4cnc5c(N)ncnc54)[C@H](OP(=O)([O-])[O-])[C@@H]3O)[C@@H](O)[C@H]2O)C=CC1
- O2 [dioxygen]: CHEBI:15379; formula O2, charge 0; SMILES O=O
- H(+) [hydron]: CHEBI:15378; formula H, charge 1; SMILES [H+]
Right side:
- 2,3,4,7,9-pentahydroxy-6-methyl-1H-phenalen-1-one [2,3,4,7,9-pentahydroxy-6-methyl-1H-phenalen-1-one(1−)]: CHEBI:142788; formula C14H9O6, charge -1; SMILES Cc1cc(O)c2c3c(c(O)cc(O)c13)C(=O)C(O)=C2[O-]
- NADP(+) [NADP(3−)]: CHEBI:58349; formula C21H25N7O17P3, charge -3; SMILES NC(=O)c1ccc[n+]([C@@H]2O[C@H](COP(=O)([O-])OP(=O)([O-])OC[C@H]3O[C@@H](n4cnc5c(N)ncnc54)[C@H](OP(=O)([O-])[O-])[C@@H]3O)[C@@H](O)[C@H]2O)c1
- 2 x H2O [water]: CHEBI:15377; formula H2O, charge 0; SMILES O
Reaction SMILES (left to right): CC1(O)CC(=O)C2=C(C=C([O-])C3=C2C=C(O)C=C3O)O1.NC(=O)C1=CN([C@@H]2O[C@H](COP(=O)([O-])OP(=O)([O-])OC[C@H]3O[C@@H](N4C=NC5=C4N=CN=C5N)[C@H](OP(=O)([O-])[O-])[C@@H]3O)[C@@H](O)[C@H]2O)C=CC1.O=O.[H+]>>CC1=C2C(O)=CC(O)=C3C(=O)/C(O)=C(/[O-])C(=C23)C(O)=C1.NC(=O)C1=CC=C[N+]([C@@H]2O[C@H](COP(=O)([O-])OP(=O)([O-])OC[C@H]3O[C@@H](N4C=NC5=C4N=CN=C5N)[C@H](OP(=O)([O-])[O-])[C@@H]3O)[C@@H](O)[C@H]2O)=C1.[H]O[H].[H]O[H]
Status: approved, chemically balanced.

Enzymes curated in Swiss-Prot (1 proteins, 1 organisms):
- Penicillium herquei: phnB, FAD-dependent monooxygenase phnB (A0A142C7A0; physiological direction left-to-right; experimental; PMID:26978228, PMID:28240554)

Literature: PMID:26978228

These participants make up RHEA:13461: 3,6,7,9-tetrahydroxy-3-methyl-2,3-dihydro-1H-naphtho[2,1-b]pyran-1-one + NADPH + O2 + H(+) = 2,3,4,7,9-pentahydroxy-6-methyl-1H-phenalen-1-one + NADP(+) + 2 H2O
